9-Fluorenone (cpd04102) in ModelSEED biochemistry

formula C13H8O, charge 0, mass 180.0; SMILES O=C1c2ccccc2-c2ccccc21; InChIKey YLQWCDOCJODRMT-UHFFFAOYSA-N

Synonyms: 9-Oxofluorene; 9H-Fluoren-9-one; 9H-fluoren-9-one; Diphenylene ketone; Fluoren-9-one; Fluorenone

KEGG C06712; MetaCyc 9FLUORENONE; ChEBI 17922

Formed in:
- NAD + 9-Fluorenol <=> NADH + H+ + 9-Fluorenone (rxn03651, EC 1.1.1.256)
- NADP + 9-Fluorenol <=> NADPH + H+ + 9-Fluorenone (rxn03652, EC 1.1.1.256)
- 9-Fluorenol + 2 NAD-P-OR-NOP <=> 9-Fluorenone + 2 NADH-P-OR-NOP (rxn19019, EC 1.1.1.256)
- 2 NADP + 9-Fluorenol <=> 2 NADPH + 9-Fluorenone (rxn35681, EC 1.1.1.256)
- 2 NAD + 9-Fluorenol <=> 2 NADH + 9-Fluorenone (rxn35682, EC 1.1.1.256)
- 9-Fluorenol + NAD-P-OR-NOP <=> H+ + 9-Fluorenone + NADH-P-OR-NOP (rxn45333, EC 1.1.1.256)
Consumed in:
- 2 NADH + O2 + 9-Fluorenone => 2 NAD + 3,4-Dihydroxy-3,4-dihydro-9-fluorenone (rxn03735, EC 1.14.12.-)
- 2 NADPH + O2 + 9-Fluorenone => 2 NADP + 3,4-Dihydroxy-3,4-dihydro-9-fluorenone (rxn03736, EC 1.14.12.-)
- O2 + 2 H+ + 9-Fluorenone => 1-Hydro-1,1a-dihydroxy-9-fluorenone (rxn07606, EC 1.14.12.-)
- NADH + O2 + H+ + 9-Fluorenone => NAD + 1-Hydro-1,1a-dihydroxy-9-fluorenone (rxn39863)